Reaction: epithienamycin-F,2-oxoglutarate:oxygen oxidoreductase (dehydrating)
KEGG reaction R10741

Equation:
Epithienamycin F + 2-Oxoglutarate + Oxygen <=> Epithienamycin E + Succinate + CO2 + H2O

Compounds:
- H2O (C00001, H2O)
- Oxygen (C00007, O2)
- CO2 (C00011, CO2)
- 2-Oxoglutarate (C00026, C5H6O5)
- Succinate (C00042, C4H6O4)
- Epithienamycin E (C11755, C13H16N2O8S2)
- Epithienamycin F (C17399, C13H18N2O8S2)

Substrate-product pairs:
- Epithienamycin E / Epithienamycin F (RC03268)

Pathways:
- Carbapenem biosynthesis (map00332)
- Biosynthesis of secondary metabolites (map01110)

Enzymes:
- (EC 1.14.20.-)

Orthologs:
- 2-oxoglutarate-dependent dioxygenase (thnG, cmmG, K18565)

Comment:
- proposed pathway
- not yet characterized sufficiently

References:
- Li R et al. Identification and characterization of the carbapenem MM 4550 and its gene cluster in Streptomyces argenteolus ATCC 11009. Chembiochem 15:320-31 (2014) PMID:24420617
